Reaction: O2 + 2,3-Bis(4-hydroxyphenyl)-1,2-propanediol <-> 4-Hydroxybenzoate + 4-Hydroxyphenacyl alcohol (SABIO-RK)
Pathways: Bisphenol degradation; Microbial metabolism in diverse environments
KEGG Reaction: R06889